cAMP deaminase
KEGG ortholog K21589
Symbol: cadD
EC: 3.5.4.46

## Reactions catalysed
- 3',5'-Cyclic AMP + H2O <=> 3',5'-Cyclic IMP + Ammonia (R11619)

## Functional classification
- KEGG Orthology (KO) > Not Included in Pathway or Brite > Unclassified: metabolism > Enzymes with EC numbers
- Enzymes > 3. Hydrolases > 3.5  Acting on carbon-nitrogen bonds, other than peptide bonds > 3.5.4  In cyclic amidines > 3.5.4.46  cAMP deaminase

## Cross-references
- GO: 0090612

## References
- Goble AM et al. Discovery of a cAMP deaminase that quenches cyclic AMP-dependent regulation. ACS Chem Biol 8:2622-9 (2013) doi:10.1021/cb4004628
